# Corpus striatum
Organism: Homo sapiens
Source: UniProt tissue, tissue

Members (3):
- ADCY5, PDE2A, SLC6A7